TRNA-queuosine biosynthesis in Flavobacterium johnsoniae (strain ATCC 17061 / DSM 2064 / JCM 8514 / BCRC 14874 / CCUG 350202 / NBRC 14942 / NCIMB 11054 / UW101) (Cytophaga johnsonae)

Class: tRNA modification

Member: S-adenosylmethionine:tRNA ribosyltransferase-isomerase, gene queA (Fjoh_0507), UniProt A5FMM5, EC 2.4.99.17
  7-aminomethyl-7-carbaguanosine(34) in tRNA + S-adenosyl-L-methionine = epoxyqueuosine(34) in tRNA + adenine + L-methionine + 2 H(+) [RHEA:32155]
  Location: Cytoplasm
  Function: Transfers and isomerizes the ribose moiety from AdoMet to the 7-aminomethyl group of 7-deazaguanine (preQ1-tRNA) to give epoxyqueuosine (oQ-tRNA).
  Evidence for the pathway: by sequence model
